Causal activity model. Organism: Danio rerio.

1. activity of pcp4a [mutant phenotype: PMID 38295792]
   is causally upstream of or within visual behavior [mutant phenotype: PMID 38295792]

Gene products: pcp4a

Model: Behavioral response following food intake enabled by pcp4a Drer